Doxapram
Canis lupus familiaris, Comparative Toxicogenomics Database, MeSH D004315

Effects on cell and tissue processes:
- Doxapram promotes the reaction [Oleic Acid results in increased regulation of blood pressure], in Pulmonary Artery (PMID 1586044)
- Doxapram results in increased vasoconstriction, in Lung, Blood Vessels (PMID 1586044)
